# Plcb1, phospholipase C, beta 1 (Mus musculus)

Lipid-related gene in the LIPID MAPS Proteome Database (LMP000554). Gene ID 18795. UniProt Q3UPW0.

Synonyms: 3110043I21Rik; AI132408; Plcb; mKIAA0581
Map Location: 2 F3 2 65.66 cM
Catalytic Activity: 1-phosphatidyl-1D-myo-inositol 4,5- bisphosphate + H(2)O = 1D-myo-inositol 1,4,5-trisphosphate + diacylglycerol.
Similarity: Contains 1 PI-PLC X-box domain.
GO function: calcium ion binding (IEA); phosphatidylinositol phospholipase C activity (IEA)
GO process: brain development (IEA); intracellular signal transduction (IEA); lipid catabolic process (IEA); regulation of cell cycle (IEA)
GO component: cytoplasm (IEA); nucleus (IEA)
Domains: 1-phosphatidylinositol 4,5-bisphosphate phosphodiesterase beta-1; EF-hand domain pair; PLC-like phosphodiesterase, TIM beta/alpha-barrel domain; Phosphoinositide phospholipase C family; Phospholipase C, phosphatidylinositol-specific , X domain; Phospholipase C, phosphoinositol-specific, EF-hand-like; Pleckstrin homology-like domain